A biochemical reaction

Equation
UTP + RNA <=> Diphosphate + RNA

Compounds
  Diphosphate (C00013, H4P2O7)
  RNA (C00046, C10H18O13P2R2(C5H8O6PR)n)
  UTP (C00075, C9H15N2O15P3)

Substrate-product pairs
  RNA / UTP (RC02795)

Name of this reaction: UTP:RNA uridylyltransferase
KEGG reaction R00443

Enzymes
  RNA-directed RNA polymerase (EC 2.7.7.48)
  RNA uridylyltransferase (EC 2.7.7.52)
  DNA-directed RNA polymerase (EC 2.7.7.6)

Comment
  DNA-directed (ec 2.7.7.6)
  RNA-directed (ec 2.7.7.48)
  non-template (ec 2.7.7.52)

Cross-references
  RHEA: 14788
